Interleukin-10 (IL10, UniProt P22301)

Organism: Homo sapiens

Regulation:
Interleukin-10 activates (+) interleukin 10 receptor 

Function:
Inhibits the synthesis of a number of cytokines, including IFN-gamma, IL-2, IL-3, TNF and GM-CSF produced by activated macrophages and by helper T-cells.